Pathway figure: ACSS2 in BMVECs alleviating brain injury in a mouse model of CA/CPR
Paper: Acetyl-CoA synthetase 2 alleviates brain injury following cardiac arrest by promoting autophagy in brain microvascular endothelial cells. Wenbin Zhang, et al. Cell Mol Life Sci. 2025 Dec;82(1). PMC12006639, F7

Caption: Schematic illustration of ACSS2 in BMVECs alleviating brain injury in a mouse model of CA/CPR. Via tail vein injection of HBAAV2/br1-m-Acss2-3xflag-null, we selectively augmented ACSS2 expression in brain microvascular endothelial cells (BMVECs), catalyzing acetyl-CoA synthesis. Moreover, this study elucidates a dual-pronged mechanism by which ACSS2-mediated autophagic enhancement operates: On one front, activated AMPKα directly initiates the autophagic process, accelerating organelle turnover and clearance of cellular damage. Simultaneously, ACSS2 overexpression facilitates nuclear translocation of TFEB, effectively unlocking a transcriptional program that broadly upregulates genes associated with the autophagy-lysosome pathway, thereby reinforcing the cell’s intrinsic repair capabilities. This intervention strategy has proven effective in enhancing the autophagic function of BMVECs, which leads to significant improvements in endothelial function and cerebral blood flow perfusion
